# hypothetical protein (PA0715)

Organism: Pseudomonas aeruginosa PAO1
Location: Cytoplasmic
General function: RNA-dependent DNA replication
Specific function: RNA binding, RNA-directed DNA polymerase activity